Organism: Rhodobacterales
Source: RegPrecise 3
Regulator type: Transcription factor
Regulation mode: repressor
Genomes: Roseovarius nubinhibens ISM (3 genes); Roseovarius sp. 217 (1 genes); Rhodobacterales bacterium HTCC2654 (3 genes)
Most common sites: AAAGTTAGCTTCGGCTAATAAT, ATTATTAGCCGAAGCTAACTTT, AAAGTTAGACATGGCTAATTTA, AAAGTTAGACATGGCTAACTTA, GGAGTTAAAAGATGCTGACTCG

Regulated gene orthologs, most conserved first:
- mntR (Manganese homeostasis transcriptional regulator MntR, DtxR family): 3 of 3 genomes (ISM_17630, ROS217_03050, RB2654_22338)
- COG2132 (Putative metal oxidase): 2 of 3 genomes (ISM_17635, RB2654_12814)
- COG0428 (Putative metal cation transporter): 2 of 3 genomes (ISM_17640, RB2654_12809)

Regulog: MntR - Rhodobacterales
Biological process: Manganese homeostasis
Effector: Manganese ion, (Mn2+)
Regulator family: DtxR
